Curated chemical-gene interactions, Comparative Toxicogenomics Database
Organism: Homo sapiens

The compound results in decreased phosphorylation of protein:
- MET (PMID 34861243)

Effects on cell and tissue processes:
- the compound results in decreased cellular metabolic process, in A549 Cells (PMID 34861243)
- the compound results in decreased cellular metabolic process, in Lung, Cell Line, Tumor (PMID 34861243)

Compound: 1-(1-(imidazo(1,2-a)pyridin-6-yl)ethyl)-6-(1-methyl-1H-pyrazol-4-yl)-1H-(1,2,3)triazolo(4,5-b)pyrazine (MeSH C000593259)
